Left side:
- salicin-6-phosphate [salicin-6-phosphate(2−)]: CHEBI:64794; formula C13H17O10P, charge -2; SMILES O=P([O-])([O-])OC[C@H]1O[C@@H](Oc2ccccc2CO)[C@H](O)[C@@H](O)[C@@H]1O
- H2O [water]: CHEBI:15377; formula H2O, charge 0; SMILES O
Right side:
- salicyl alcohol: CHEBI:16464; formula C7H8O2, charge 0; SMILES OCc1ccccc1O
- beta-D-glucose 6-phosphate [β-D-glucose 6-phosphate(2−)]: CHEBI:58247; formula C6H11O9P, charge -2; SMILES O=P([O-])([O-])OC[C@H]1O[C@@H](O)[C@H](O)[C@@H](O)[C@@H]1O
Reaction SMILES (left to right): O=P([O-])([O-])OC[C@H]1O[C@@H](OC2=CC=CC=C2CO)[C@H](O)[C@@H](O)[C@@H]1O.[H]O[H]>>OCC1=CC=CC=C1O.O=P([O-])([O-])OC[C@H]1O[C@@H](O)[C@H](O)[C@@H](O)[C@@H]1O
Status: approved, chemically balanced.

These participants make up RHEA:33127: salicin-6-phosphate + H2O = salicyl alcohol + beta-D-glucose 6-phosphate
Cross-references: MetaCyc RXN0-5297; KEGG R05134
